Reaction: acetyl-CoA (MNXM1104266) + 16-epivellosimine (MNXM732388) = vinorine (MNXM1371437) + CoA (MNXM727276)
Mass and charge balanced.

The same reaction in each source database:
- MetaCyc: 16-epivellosimine + acetyl-CoA => vinorine + coenzyme A

Names: vinorine synthase
EC numbers: 2.3.1.160 (vinorine synthase)
Source identifiers: MetaCyc 2.3.1.160-RXN
MetaNetX MNXR197956
